SCL1 (SGD:S000002979)
GO-CAM causal activity model. Organism: Saccharomyces cerevisiae S288C.

Annotated activities:
- SCL1 acts in proteasomal ubiquitin-independent protein catabolic process [direct assay: PMID 19162040]
- SCL1 has no recorded molecular function [no data found: GO_REF:0000015]
- SCL1 acts in proteasome-mediated ubiquitin-dependent protein catabolic process [direct assay: PMID 19029916]
Other statements:
- SCL1 (located in mitochondrion) [high throughput direct assay: PMID 14576278]
- SCL1 (part of proteasome core complex, alpha-subunit complex) [direct assay: PMID 9087403]